butyl salicylate
Homo sapiens, Comparative Toxicogenomics Database, MeSH C493238

Butyl salicylate results in decreased activity of protein:
- HSD3B1 (PMID 39159849)
